Pathway figure: Mechanistic model of CST’s function in DSB repairThe left side shows the canonical repair of a DSB by error-free NHEJ and HR, regulated by the initiation of resection
Paper: The CST complex mediates a post-resection non-homologous end joining repair pathway and promotes local deletions in Saccharomyces cerevisiae. Oana Ilioaia, et al. Cell Genom. 2025 Oct 08;5(10). PMC12791002, F7
Automatic matches of the figure's words to Homo sapiens gene names (unchecked): SDS, IDS, EXO1

Caption: Mechanistic model of CST’s function in DSB repairThe left side shows the canonical repair of a DSB by error-free NHEJ and HR, regulated by the initiation of resection. The right side defines the major mutational events found in this work: (1) before resection initiation, NHEJ can lead to the formation of SDs, small insertions, and SNVs; (2) after resection initiation, the CST complex recruits Polα-primase for fill-in synthesis in a back-up NHEJ pathway or for MMEJ repair, thus leading to IDs; and (3) in the absence of CST or if the interaction between CST and Polα-primase is impaired, extensive resection promotes MMEJ- or SSA-mediated LDs and other rearrangements
